MNXR134082: beta-galactosidase

Reaction: beta-D-galactose + 3-nitrophenol = m-Nitrophenyl-beta-D-galactoside + H2O
Mass and charge balanced.
Compounds:
- beta-D-galactose (MNXM112; chebi:27667), C6H12O6, charge 0, SMILES OC[C@H]1O[C@@H](O)[C@H](O)[C@@H](O)[C@H]1O
- 3-nitrophenol (MNXM14595; chebi:34346), C6H5NO3, charge 0, SMILES O=[N+]([O-])C1=CC=CC(O)=C1
- m-Nitrophenyl-beta-D-galactoside (MNXM168278; sabiorkM:24705), C12H15NO8, charge 0, SMILES O=[N+]([O-])C1=CC(O[C@@H]2O[C@H](CO)[C@H](O)[C@H](O)[C@H]2O)=CC=C1
- H2O (WATER; mnx:WATER), H2O, charge 0, SMILES [H]O[H]
EC numbers: 3.2.1.23 (beta-galactosidase)

The same reaction in each source database:
- SABIO-RK 9879: H2O + m-Nitrophenyl-beta-D-galactoside = beta-D-Galactose + 3-Nitrophenol
